# MAP3K6

Organism: Mus musculus
Source: iPTMnet
Note: the organism is that of the substrates

Substrates (phosphorylation sites) (1):
- Map3k5 (mitogen-activated protein kinase kinase kinase 5): T845 (UniProt); PMID 11920685
